TARBP2: innate immunity interactions
Curated in InnateDB. Organism: Homo sapiens.

- APP physically associates with TARBP2 (physical association). protein array, PMID 21832049